SynGO synapse annotation of Dgkb
GO-CAM causal activity model. Organism: Rattus norvegicus.
Rationale: DGKB was enriched in postsynaptic density fractions. DGKB was localized in cell bodies, dendrites, and dendritic spines. 26/01/2018 Pim Authors note: - "Most of the metal particles (arrowheads) are deposited in association with the cytoplasmic face of the plasma membrane in dendrites (A-C), spines (B) and soma (C)" - "At both types of synapses, immunogold particles for DGKβ were frequently observed at perisynaptic sites (Fig. 6F and G), thus revealing that DGKβ preferentially accumulates on the perisynaptic membrane at corticostriatal and thalamostriatal synapses." Note: With 'perisynaptic' the authors mean that DGKB is localized at the edge of the PSD. The biochemical data in Fig.7 suggest PSD association.. Experimental description: Materials and methods Tissue and section preparation Adult Wistar rats (9 weeks old; Japan SLC) were used.
Gene products: Dgkb

Annotated activities:
1. activity of Dgkb [PMID 19087171]
   occurs in: extrinsic component of postsynaptic density membrane (part of glutamatergic synapse (part of striatum)) [PMID 19087171]